Pathway figure: MicroRNA-490-3p and −490-5p in carcinogenesis: Separate or the same goal?
Paper: MicroRNA-490-3p and −490-5p in carcinogenesis: Separate or the same goal?. Yin Li, et al. Oncol Lett. 2021 Sep;22(3):678. PMC8323007, F3
Possible Homo sapiens genes, matched automatically to the figure's text: AKIRIN2, STAT3, VEGFA, LRP6, LRP5, FRAT1, GSK3B, TNKS2, CTNNB1, MAP3K9, CCAT1, BUB1, EGFR, TGIF2, TGFBR1, SMAD2, SMAD3, SMAD4, SP1, PIK3CA, VDAC1, TSC2, TSC1, MTOR, RHOA, CCND1

Caption: Target genes and signaling pathways of miR-490-3p and miR-490-5p. (A) miR-490-3p participates in the regulation of 7 signaling pathways through 9 target genes. (B) miR-490-5p participates in the regulation of 3 signaling pathways through 3 target genes. *Common signaling pathway of miR-490-3p and miR-490-5p. miR, microRNA.
